TGFbR (transforming growth factor beta receptors)
Signalling relations curated in SPIKE. Organism: Homo sapiens.

- Family with members: ACVR1B, TGFBR1, TGFBR3, ACVR1, ACVR1C, TGFBR2
- Upstream: TGF-beta activates (+) TGFbR by physical interaction [Liu 2010, PMID 20704570]
- Downstream: TGFbR activates (+) DAXX by physical interaction [Perlman 2001, PMID 11483955]